Hypothetical model for the end-joining mechanisms during CSR
Non-homologous end joining in class switch recombination: the beginning of the end. Ashwin Kotnis, et al. Philos Trans R Soc Lond B Biol Sci. 2009 Mar 12;364(1517):653-665. PMC2660918, F2

Hypothetical model for the end-joining mechanisms during CSR. AID initiates CSR, probably through deamination of deoxycytidine (dC) residues in the S regions. The dC:dU mismatches can then be processed by either the MSH2-dependent mismatch repair pathway or the UNG-dependent base excision repair, leading to the production of DSBs in the S regions. In the predominant NHEJ pathway, Ku70/Ku80 binds to DNA ends and recruits and activates DNA-PKcs. They are probably important for the synapsis process. ATM and ATM-dependent factors γH2AX, MDC1 and 53BP1 are required for the predominant NHEJ pathway, probably at the synapsis or end-activation step. Together they may be configurating the DNA termini for subsequent repair steps and/or regulating the cell cycle response. ATM may also have a direct role in the end-processing step by phosphorylation of Artemis, a nuclease that may have the potential to repair a subset of DSBs in CSR. The Mre11 complex may be involved in CSR either by activating ATM and/or as a nuclease that is required for the microhomology-mediated end joining. Finally, XRCC4/DNA ligase IV and possibly XLF are involved in the ligation step. The factors involved in the A-EJ are not known but a few candidates are highlighted in the figure (indicated by question marks). (a) Predominant NHEJ, (b) alternative end joining.

Candidate Homo sapiens genes, from OCR of the figure and alias matching: UNG, MSH2, PARP1, ATR, ATM, MRE11, RAD50, WRN, XRCC4, XRCC1
